A KEGG ortholog group

[Reactions catalysed]
  Palmitoleoyl-CoA + [Wnt]-L-serine <=> CoA + [Wnt]-O-(9Z)-hexadec-9-enoyl-L-serine (R11201)

[Pathways]
  Wnt signaling pathway (map04310)

[Diseases]
  Focal dermal hypoplasia (H00949)

[Functional classification]
  Enzymes > 2. Transferases > 2.3  Acyltransferases > 2.3.1  Transferring groups other than aminoacyl groups > 2.3.1.250  [Wnt protein] O-palmitoleoyl transferase

Name of this ortholog: O-palmitoleoyl transferase
KEGG ortholog K00181
Symbol: PORCN
EC: 2.3.1.250

[Genes in model organisms]
  Homo sapiens (human): PORCN
  Mus musculus (house mouse): Porcn
  Drosophila melanogaster (fruit fly): por
  Caenorhabditis elegans (nematode): mom-1
  Rattus norvegicus (rat): Porcn
  Danio rerio (zebrafish): porcn, porcnl

[Cross-references]
  GO: 1990698

[References]
  Gao X and Hannoush RN. Single-cell imaging of Wnt palmitoylation by the acyltransferase porcupine. Nat Chem Biol 10:61-8 (2014) doi:10.1038/nchembio.1392
